Acetyl-CoA biosynthesis in Parabacteroides distasonis (strain ATCC 8503 / DSM 20701 / CIP 104284 / JCM 5825 / NCTC 11152)

Class: Metabolic intermediate biosynthesis

Sub-pathway: acetyl-CoA from acetate
Step 1 of 2: Acetate kinase, gene ackA (BDI_3370), UniProt A6LHA9, EC 2.7.2.1
  acetate + ATP = acetyl phosphate + ADP [RHEA:11352]
  Cofactors: Mg(2+), Mn(2+)
  Location: Cytoplasm
  Function: Catalyzes the formation of acetyl phosphate from acetate and ATP. Can also catalyze the reverse reaction.
  Evidence for the pathway: by sequence model
